# Zur regulon

Organism: Corynebacterium glutamicum R
Source: CollecTF

Repressed targets (3):
- cgR_1359: site TTTCAATAAGCTTTCAATAAG at NC_009342.1:1489203-1489223, Beta-gal reporter assay, DNAse footprinting, EMSA, Multiple sequence alignment (MSA), qRT-PCR [RNA], Visual sequence inspection, PMID 23061624
- cgR_0148: site TTTTAATAAGCTTTCAATAAG at NC_009342.1:165498-165518, Beta-gal reporter assay, DNAse footprinting, EMSA, Multiple sequence alignment (MSA), qRT-PCR [RNA], Visual sequence inspection, PMID 23061624
- cgR_2534: site TGTTGACAGCTGTTTTCAATA at NC_009342.1:2800983-2801003, Multiple sequence alignment (MSA), qRT-PCR [RNA], Visual sequence inspection, PMID 23061624

Regulator gene: Q8NNC4
